alpha-D-Man-(1->2)-alpha-D-Man-(1->2)-alpha-D-Man-(1->3)-[alpha-D-Man-(1->2)-alpha-D-Man-(1->3)-[alpha-D-Man-(1->6)]-alpha-D-Man-(1->6)]-beta-D-Man-(1->4)-beta-D-GlcNAc-(1->4)-alpha-D-GlcNAc-diphosphodolichol (cpd43365) in ModelSEED biochemistry

Formed in:
- Dolichyl beta-D-mannosyl phosphate + alpha-D-Man-(1->2)-alpha-D-Man-(1->2)-alpha-D-Man-(1->3)-[alpha-D-Man-(1->2)-alpha-D-Man-(1->3)-alpha-D-Man-(1->6)]-beta-D-Man-(1->4)-beta-D-GlcNAc-(1->4)-alpha-D-GlcNAc-diphosphodolichol <=> H+ + Dolichyl phosphate + alpha-D-Man-(1->2)-alpha-D-Man-(1->2)-alpha-D-Man-(1->3)-[alpha-D-Man-(1->2)-alpha-D-Man-(1->3)-[alpha-D-Man-(1->6)]-alpha-D-Man-(1->6)]-beta-D-Man-(1->4)-beta-D-GlcNAc-(1->4)-alpha-D-GlcNAc-diphosphodolichol (rxn49887)
Consumed in:
- Dolichyl beta-D-mannosyl phosphate + alpha-D-Man-(1->2)-alpha-D-Man-(1->2)-alpha-D-Man-(1->3)-[alpha-D-Man-(1->2)-alpha-D-Man-(1->3)-[alpha-D-Man-(1->6)]-alpha-D-Man-(1->6)]-beta-D-Man-(1->4)-beta-D-GlcNAc-(1->4)-alpha-D-GlcNAc-diphosphodolichol <=> H+ + Dolichyl phosphate + alpha-D-Man-(1->2)-alpha-D-Man-(1->2)-alpha-D-Man-(1->3)-[alpha-D-Man-(1->2)-alpha-D-Man-(1->3)-[alpha-D-Man-(1->2)-alpha-D-Man-(1->6)]-alpha-D-Man-(1->6)]-beta-D-Man-(1->4)-beta-D-GlcNAc-(1->4)-alpha-D-GlcNAc-diphosphodolichol (rxn49888)